acetate (Homo sapiens): relations recorded in Recon X
The pairs below are inferred automatically from reactions and complexes. Any citations are for those, not for the pair itself.

acetate is produced from 17alpha-hydroxypregnenolone [PMID 7578007, 10049998]; 17alpha-hydroxyprogesterone [PMID 7578007, 10049998]; 2-acetyl-1-alkyl-sn-glycero-3-phosphocholine [PMID 7669037, 8028668, 8675689, 8955149]; 3'-phosphonato-5'-adenylyl sulfate(4-) [PMID 7601448, 9230113, 9601056, 9915799, 11087757, 12634318]; 6-(N-acetyl-alpha-D-glucosaminyl)-1-phosphatidyl-1D-myo-inositol(1-) [PMID 10085243, 14742432]; N(2)-acetyl-L-ornithine [PMID 2006156]; N-acetyl-D-glucosamine 6-phosphate(2-); N-acetyl-L-alanine [PMID 9518469]; N-acetyl-L-aspartate(2-) [PMID 8252036]; N-acetyl-L-methionine [PMID 9518469]; acetaldehyde [PMID 18196, 4065146, 10631996, 12616643, 18983992, 18983993 and 3 more]; acetyl-CoA(4-) [PMID 34392, 6109001, 6151837, 7696329, 11322891, 12545200 and 2 more]; acetylcholine [PMID 1517212, 1748670, 11053835, 11283752, 18457821]; citrate(3-) [PMID 11741334]; cortisol [PMID 10049998].
acetate is used to produce 5'-acetylphosphoadenosine [PMID 238571, 2901103, 10843999, 14086739]; N-acetyl-L-alanine [PMID 9518469]; N-acetyl-L-methionine [PMID 9518469]; acetyl-CoA(4-) [PMID 4326157, 10843999, 11150295, 12623130, 16788062, 17762044]; adenosine 5'-monophosphate [PMID 4326157, 10843999, 11150295, 12623130]; citrate(3-) [PMID 11741334].
acetate reacts with L-alanine [PMID 9518469]; L-asparagine [PMID 8252036, 10837925]; L-methionine [PMID 9518469]; Oxaloacetate [PMID 11741334]; coenzyme A(4-) [PMID 4326157, 10843999, 11150295, 12623130, 16788062, 17762044].